Type: peptide

Targets:
1. BB1 receptor [Nmbr] (agonist, full agonist; pKi 6.4-6.4; rat; PMID 10454496, 7838118, 9325344, 10353842)
2. BB2 receptor [Grpr] (agonist, full agonist; pKi 8.6-8.9; mouse; PMID 10353842)
3. BB2 receptor [GRPR] (agonist, full agonist; pIC50 9.9-10.0; human; PMID 19463875)
4. BB2 receptor [Grpr] (agonist, full agonist; pKi 7.7; rat; PMID 7838118, 9325344)
5. BB2 receptor [GRPR] (agonist, full agonist, selective; pKi 6.3-8.2; human; PMID 10454496, 7838118, 21729729)

Ligand: gastrin-releasing peptide